MNXR116650: RXN-11013.c

Reaction: diphosphate + bisucaberin + H(+) + AMP = bisucaberin B + ATP
Mass and charge balanced.
Compounds:
- diphosphate (MNXM11; chebi:33019), HO7P2, charge -3, SMILES [H]OP(=O)([O-])OP(=O)([O-])[O-]
- bisucaberin (MNXM16370; chebi:177848), C18H32N4O6, charge 0, SMILES O=C1CCC(=O)N(O)CCCCCNC(=O)CCC(=O)N(O)CCCCCN1
- H(+) (MNXM1; mnx:PROTON), H, charge 1, SMILES [H+]
- AMP (MNXM728294; chebi:456215), C10H12N5O7P, charge -2, SMILES NC1=NC=NC2=C1N=CN2[C@@H]1O[C@H](COP(=O)([O-])[O-])[C@@H](O)[C@H]1O
- bisucaberin B (MNXM12730; chebi:229779), C18H34N4O7, charge 0, SMILES [NH3+]CCCCCN(O)C(=O)CCC(=O)NCCCCCN(O)C(=O)CCC(=O)[O-]
- ATP (MNXM3; chebi:30616), C10H12N5O13P3, charge -4, SMILES NC1=NC=NC2=C1N=CN2[C@@H]1O[C@H](COP(=O)([O-])OP(=O)([O-])OP(=O)([O-])[O-])[C@@H](O)[C@H]1O
EC numbers: 6.3.2.64 (bisucaberin synthase)

The same reaction in each source database:
- KEGG R13319: ATP + Bisucaberin B <=> AMP + Diphosphate + Bisucaberin
- MetaCyc RXN-11013: pre-bisucaberin + ATP => bisucaberin + AMP + diphosphate + H+
- Rhea 79299: bisucaberin B + ATP = bisucaberin + AMP + diphosphate + H(+)
- ModelSEED rxn21313 (RXN-11013.c): ATP + pre-bisucaberin = PPi + AMP + 2 H+ + bisucaberin
